Caption: Heterologous anthocyanin pathway for conversion of the flavan-3-ol substrate (+)-catechin to the O-methylated anthocyanin product peonidin 3-O-glucoside (P3G). Substrate (green) was supplied in media, while cofactors (orange) required for each enzymatic step were co-opted from endogenous E. coli metabolism
Paper: CRISPRi-mediated metabolic engineering of E. coli for O-methylated anthocyanin production. Brady F. Cress, et al. Microb Cell Fact. 2017;16:10. PMC5240198, F1
Pathway figure: Heterologous anthocyanin pathway for conversion of the flavan-3-ol substrate (+)-catechin to the O-methylated anthocyanin product peonidin 3-O-glucoside (P3G)
